D-glucose 6-phosphate(in) + phosphate(out) = D-glucose 6-phosphate(out) + phosphate(in)
Rhea reaction RHEA:71535

Left side:
- D-glucose 6-phosphate [D-glucopyranose 6-phosphate(2−)] (inside): CHEBI:61548; formula C6H11O9P, charge -2; SMILES O=P([O-])([O-])OC[C@H]1OC(O)[C@H](O)[C@@H](O)[C@@H]1O
- phosphate [hydrogenphosphate] (outside): CHEBI:43474; formula HO4P, charge -2; SMILES O=P([O-])([O-])O
Right side:
- D-glucose 6-phosphate [D-glucopyranose 6-phosphate(2−)] (outside): CHEBI:61548; formula C6H11O9P, charge -2; SMILES O=P([O-])([O-])OC[C@H]1OC(O)[C@H](O)[C@@H](O)[C@@H]1O
- phosphate [hydrogenphosphate] (inside): CHEBI:43474; formula HO4P, charge -2; SMILES O=P([O-])([O-])O
Reaction SMILES (left to right): O=P([O-])([O-])OC[C@H]1OC(O)[C@H](O)[C@@H](O)[C@@H]1O.O=P([O-])([O-])O>>O=P([O-])([O-])OC[C@H]1OC(O)[C@H](O)[C@@H](O)[C@@H]1O.O=P([O-])([O-])O
Status: approved, transport across a membrane, chemically balanced.
Gene Ontology function: GO:0061513 glucose 6-phosphate:phosphate antiporter activity
Cross-references: EcoCyc TRANS-RXN-33; MetaCyc TRANS-RXN-33

Enzymes curated in Swiss-Prot (9 proteins, 6 organisms):
- Homo sapiens (Human): SLC37A4, Glucose-6-phosphate exchanger SLC37A4 (O43826; experimental; PMID:10026167, PMID:21949678, PMID:33964207, PMID:41136424, PMID:41225049); SLC37A1, Glucose-6-phosphate exchanger SLC37A1 (P57057; experimental; PMID:21949678); SLC37A2, Glucose-6-phosphate exchanger SLC37A2 (Q8TED4; experimental; PMID:21949678)
- Bos taurus (Bovine): SLC37A2, Glucose-6-phosphate exchanger SLC37A2 (Q58CV5; by similarity)
- Danio rerio (Zebrafish) (Brachydanio rerio): slc37a2, Glucose-6-phosphate exchanger SLC37A2 (Q7SY29; by similarity)
- Mus musculus (Mouse): Slc37a1, Glucose-6-phosphate exchanger SLC37A1 (Q8R070; by similarity); Slc37a2, Glucose-6-phosphate exchanger SLC37A2 (Q9WU81; by similarity)
- Xenopus laevis (African clawed frog): slc37a2, Glucose-6-phosphate exchanger SLC37A2 (Q8AVC3; by similarity)
- Xenopus tropicalis (Western clawed frog) (Silurana tropicalis): slc37a2, Glucose-6-phosphate exchanger SLC37A2 (Q5M7K3; by similarity)

Literature: PMID:18337460, PMID:21949678
